Organism: Escherichia coli K-12 MG1655
EC: 3.4.19.13, 2.3.2.2
Location: Periplasm
General function: Involved in gamma-glutamyltransferase activity
Specific function: (5-L-glutamyl)-peptide + an amino acid = peptide + 5-L-glutamyl amino acid

Pathways
Arachidonic acid metabolism (ec00590); Cyanoamino acid metabolism (ec00460); Glutathione metabolism (ec00480); Selenoamino acid metabolism (ec00450); Taurine and hypotaurine metabolism (ec00430)

Reactions
Glutathione + L-Amino acid <=> Cysteinylglycine + (5-L-Glutamyl)-L-amino acid
(5-L-Glutamyl)-peptide + Taurine <=> Peptide + 5-L-Glutamyl-taurine
R-S-Glutathione + Water <=> R-S-Cysteinylglycine + L-Glutamate
(5-L-Glutamyl)-peptide + Se-Methylselenocysteine <=> Peptide + gamma-Glutamyl-Se-methylselenocysteine
(5-L-Glutamyl)-peptide + Amino acid <=> Peptide + 5-L-Glutamyl amino acid
Taurine + (5-L-Glutamyl)-peptide => 5-L-Glutamyl-taurine + Peptide
A (5-L-glutamyl)-peptide + an amino acid => a peptide + a 5-L-glutamyl amino acid

Metabolites
3-Cyano-L-alanine; 5-L-Glutamyl-taurine; beta-Aminopropionitrile; Cysteinylglycine; gamma-Glutamyl-beta-aminopropiononitrile; gamma-Glutamyl-beta-cyanoalanine; gamma-Glutamyl-Se-methylselenocysteine; Glutathione; L-Glutamate; Se-Methylselenocysteine; Taurine; Water

Gene Ontology
Function: catalytic activity; gamma-glutamyltransferase activity; transferase activity; transferase activity, transferring acyl groups; transferase activity, transferring amino-acyl groups

References
PMID 9278503, PMID 1360205, PMID 16738553, PMID 8041620, PMID 2570061

Protein: Gamma-glutamyltranspeptidase (ggt, b3447, UniProt P18956); also called Gamma-glutamyltranspeptidase large chain, Gamma-glutamyltranspeptidase small chain